Organism: Arabidopsis thaliana
Source: PlantRegMap (part 7 of 8)

- AT5G22210, aspartyl/glutamyl-tRNA (Asn/Gln) amidotransferase subunit B: ChIP-seq (seedling)
- AT5G22355, Cysteine/Histidine-rich C1 domain family protein: ChIP-seq (seedling)
- VAMP714 (AT5G22360), vesicle-associated membrane protein 714: ChIP-seq (seedling)
- QQT1 (AT5G22370), P-loop containing nucleoside triphosphate hydrolases superfamily protein: ChIP-seq (seedling)
- AT5G22450, spectrin beta chain, brain: ChIP-seq (seedling)
- AT5G22460, alpha/beta-Hydrolases superfamily protein: ChIP-seq (seedling)
- INV-E (AT5G22510), alkaline/neutral invertase: ChIP-seq (seedling)
- WRKY38 (AT5G22570), WRKY DNA-binding protein 38: ChIP-seq (seedling)
- AT5G22720, F-box/FBD/LRR protein: ChIP-seq (seedling)
- RAD5 (AT5G22750), DNA/RNA helicase protein: ChIP-seq (seedling)
- AT5G22870, Late embryogenesis abundant (LEA) hydroxyproline-rich glycoprotein family: ChIP-seq (seedling)
- VPS24.1 (AT5G22950), SNF7 family protein: ChIP-seq (seedling)
- MYB37 (AT5G23000), myb domain protein 37: ChIP-seq (seedling)
- AT5G23027: ChIP-seq (seedling)
- TGH (AT5G23080), SWAP (Suppressor-of-White-APricot)/surp domain-containing protein: ChIP-seq (seedling)
- AT5G23200, C5orf35: ChIP-seq (seedling)
- NIC2 (AT5G23230), nicotinamidase 2: ChIP-seq (seedling)
- AT5G23280, TCP family transcription factor: ChIP-seq (seedling)
- AT5G23340, RNI-like superfamily protein: ChIP-seq (seedling)
- PDR2 (AT5G23630), phosphate deficiency response 2: ChIP-seq (seedling)
- LCB2 (AT5G23670), long chain base2: ChIP-seq (seedling)
- AT5G23690, Polynucleotide adenylyltransferase family protein: ChIP-seq (seedling)
- RUP2 (AT5G23730), Transducin/WD40 repeat-like superfamily protein: ChIP-seq (seedling)
- AT5G23750, Remorin family protein: ChIP-seq (seedling)
- AT5G23850, O-glucosyltransferase rumi-like protein (DUF821): ChIP-seq (seedling)
- AT5G23890, GPI-anchored adhesin-like protein: ChIP-seq (seedling)
- AT5G23910, ATP binding microtubule motor family protein: ChIP-seq (seedling)
- AT5G23950, Calcium-dependent lipid-binding (CaLB domain) family protein: ChIP-seq (seedling)
- CHIA (AT5G24090), chitinase A: ChIP-seq (seedling)
- AT5G24350, neuroblastoma-amplified sequence protein: ChIP-seq (seedling)
- TIP (AT5G24590), TCV-interacting protein: ChIP-seq (seedling)
- AT5G24640, uncharacterized protein: ChIP-seq (seedling)
- AT5G24740, vacuolar protein sorting-associated protein, putative (DUF1162): ChIP-seq (seedling)
- AT5G24990, enhanced disease resistance-like protein (DUF1336): ChIP-seq (seedling)
- AT5G25070, neurofilament light protein: ChIP-seq (seedling)
- AT5G25230, Ribosomal protein S5/Elongation factor G/III/V family protein: ChIP-seq (seedling)
- AT5G25280, serine-rich protein-like protein: ChIP-seq (seedling)
- AT5G25475, AP2/B3-like transcriptional factor family protein: ChIP-seq (seedling)
- RD22 (AT5G25610), BURP domain-containing protein: ChIP-seq (seedling)
- AT5G25625, tRNA-Phe: ChIP-seq (seedling)
- AT5G25630, Tetratricopeptide repeat (TPR)-like superfamily protein: ChIP-seq (seedling)
- AT5G25754, RNA polymerase I-associated factor PAF67: ChIP-seq (seedling)
- EIF3B-2 (AT5G25780), eukaryotic translation initiation factor 3B-2: ChIP-seq (seedling)
- RLP52 (AT5G25910), receptor like protein 52: ChIP-seq (seedling)
- AT5G25990, core-2/I-branching beta-1,6-N-acetylglucosaminyltransferase family protein: ChIP-seq (seedling)
- AT5G26290, TRAF-like family protein: ChIP-seq (seedling)
- AT5G26600, Pyridoxal phosphate (PLP)-dependent transferases superfamily protein: ChIP-seq (seedling)
- AT5G26680, 5'-3' exonuclease family protein: ChIP-seq (seedling)
- AT5G26760, RNA polymerase II subunit B1 CTD phosphatase RPAP2-like protein: ChIP-seq (seedling)
- IREG3 (AT5G26820), iron-regulated protein 3: ChIP-seq (seedling)
- AGL26 (AT5G26880), tRNA (cytidine(34)-2'-O)-methyltransferase: ChIP-seq (seedling)
- DPD1 (AT5G26940), Polynucleotidyl transferase, ribonuclease H-like superfamily protein: ChIP-seq (seedling)
- SYP41 (AT5G26980), syntaxin of plants 41: ChIP-seq (seedling)
- AT5G26990, Drought-responsive family protein: ChIP-seq (seedling)
- AT5G27390, tagatose-6-phosphate ketose/aldose isomerase, putative (Mog1/PsbP/DUF1795-like photosystem II reaction center PsbP family protein): ChIP-seq (seedling)
- AT5G27550, P-loop containing nucleoside triphosphate hydrolases superfamily protein: ChIP-seq (seedling)
- RECQSIM (AT5G27680), RECQ helicase SIM: ChIP-seq (seedling)
- AT5G27700, Ribosomal protein S21e: ChIP-seq (seedling)
- AT5G27710, T-box protein: ChIP-seq (seedling)
- AT5G27730, heparan-alpha-glucosaminide N-acetyltransferase-like protein (DUF1624): ChIP-seq (seedling)
- AT5G27760, Hypoxia-responsive family protein: ChIP-seq (seedling)
- AT5G27850, Ribosomal protein L18e/L15 superfamily protein: ChIP-seq (seedling)
- AT5G27889, uncharacterized protein: ChIP-seq (seedling)
- AT5G27890, uncharacterized protein: ChIP-seq (seedling)
- AT5G27920, F-box family protein: ChIP-seq (seedling)
- AT5G28040, DNA-binding storekeeper protein-related transcriptional regulator: ChIP-seq (seedling)
- PHL1 (AT5G29000), Homeodomain-like superfamily protein: ChIP-seq (seedling)
- AT5G30495, Fcf2 pre-rRNA processing protein: ChIP-seq (seedling)
- AT5G32450, RNA binding (RRM/RBD/RNP motifs) family protein: ChIP-seq (seedling)
- PTM (AT5G35210), PHD type transcription factor with transmembrane domain protein (PTM): ChIP-seq (seedling)
- LSP1 (AT5G35620), Eukaryotic initiation factor 4E protein: ChIP-seq (seedling)
- AT5G35690, zinc metalloproteinase-like protein: ChIP-seq (seedling)
- AT5G36920, uncharacterized protein: ChIP-seq (seedling)
- AT5G36925, uncharacterized protein: ChIP-seq (seedling)
- AT5G37010, rho GTPase-activating protein: ChIP-seq (seedling)
- AT5G37070, hypothetical protein (Protein of unknown function, DUF538): ChIP-seq (seedling)
- RVE2 (AT5G37260), Homeodomain-like superfamily protein: ChIP-seq (seedling)
- AT5G37290, ARM repeat superfamily protein: ChIP-seq (seedling)
- AT5G37550, uncharacterized protein: ChIP-seq (seedling)
- SOS4 (AT5G37850), pfkB-like carbohydrate kinase family protein: ChIP-seq (seedling)
- AT5G38670, Galactose oxidase/kelch repeat superfamily protein: ChIP-seq (seedling)
- AT5G38720, ribosomal RNA-processing 7 protein: ChIP-seq (seedling)
- AT5G38730, Tetratricopeptide repeat (TPR)-like superfamily protein: ChIP-seq (seedling)
- AT5G38830, Cysteinyl-tRNA synthetase, class Ia family protein: ChIP-seq (seedling)
- AUG5 (AT5G38880), HAUS augmin-like complex subunit: ChIP-seq (seedling)
- AT5G38890, Nucleic acid-binding, OB-fold-like protein: ChIP-seq (seedling)
- AT5G39020, Malectin/receptor-like protein kinase family protein: ChIP-seq (seedling)
- UDG4 (AT5G39320), UDP-glucose 6-dehydrogenase family protein: ChIP-seq (seedling)
- AT5G39450, F-box family protein: ChIP-seq (seedling)
- SGR4 (AT5G39510), Vesicle transport v-SNARE family protein: ChIP-seq (seedling)
- AT5G39580, Peroxidase superfamily protein: ChIP-seq (seedling)
- HB23 (AT5G39760), homeobox protein 23: ChIP-seq (seedling)
- AT5G39970, catalytics: ChIP-seq (seedling)
- AT5G39990, Core-2/I-branching beta-1,6-N-acetylglucosaminyltransferase family protein: ChIP-seq (seedling)
- AT5G40190, RNA ligase/cyclic nucleotide phosphodiesterase family protein: ChIP-seq (seedling)
- DEG9 (AT5G40200), DegP protease 9: ChIP-seq (seedling)
- UMAMIT37 (AT5G40230), nodulin MtN21 /EamA-like transporter family protein: ChIP-seq (seedling)
- AT5G40340, Tudor/PWWP/MBT superfamily protein: ChIP-seq (seedling)
- MIR866 (AT5G40384), ncRNA: ChIP-seq (seedling)
- AT5G40400, Pentatricopeptide repeat (PPR) superfamily protein: ChIP-seq (seedling)
- AT5G40460, cyclin-dependent kinase inhibitor SMR3-like protein: ChIP-seq (seedling)
- EMB3012 (AT5G40480), embryo defective 3012: ChIP-seq (seedling)
- AT5G40520, DNA double-strand break repair protein: ChIP-seq (seedling)
- AT5G40590, Cysteine/Histidine-rich C1 domain family protein: ChIP-seq (seedling)
- AT5G40600, bromodomain testis-specific protein: ChIP-seq (seedling)
- AT5G40640, uncharacterized protein: ChIP-seq (seedling)
- AT5G40690, histone-lysine N-methyltransferase trithorax-like protein: ChIP-seq (seedling)
- AT5G40810, Cytochrome C1 family: ChIP-seq (seedling)
- AT5G40880, WD-40 repeat family protein / zfwd3 protein (ZFWD3): ChIP-seq (seedling)
- TOM20-4 (AT5G40930), translocase of outer membrane 20-4: ChIP-seq (seedling)
- AT5G41100, hydroxyproline-rich glycoprotein family protein: ChIP-seq (seedling)
- GSTT1 (AT5G41210), glutathione S-transferase THETA 1: ChIP-seq (seedling)
- GSTT2 (AT5G41240), glutathione S-transferase THETA 2: ChIP-seq (seedling)
- BEL1 (AT5G41410), POX (plant homeobox) family protein: ChIP-seq (seedling)
- AT5G41510, F-box and associated interaction domains-containing protein: ChIP-seq (seedling)
- AT5G41612, ncRNA: ChIP-seq (seedling)
- AT5G41640, hypothetical protein (DUF626): ChIP-seq (seedling)
- AT5G41650, Lactoylglutathione lyase / glyoxalase I family protein: ChIP-seq (seedling)
- AT5G41670, 6-phosphogluconate dehydrogenase family protein: ChIP-seq (seedling)
- AT5G41870, Pectin lyase-like superfamily protein: ChIP-seq (seedling)
- POLA3 (AT5G41880), DNA primase POLA3: ChIP-seq (seedling)
- BG_PPAP (AT5G42100), beta-1,3-glucanase: ChIP-seq (seedling)
- scpl42 (AT5G42240), serine carboxypeptidase-like 42: ChIP-seq (seedling)
- VAR1 (AT5G42270), FtsH extracellular protease family: ChIP-seq (seedling)
- AT5G42460, F-box and associated interaction domains-containing protein: ChIP-seq (seedling)
- CYP71A16 (AT5G42590), cytochrome P450, family 71, subfamily A, polypeptide 16: ChIP-seq (seedling)
- AT5G42670, Agenet domain-containing protein: ChIP-seq (seedling)
- AT5G42700, AP2/B3-like transcriptional factor family protein: ChIP-seq (seedling)
- HB27 (AT5G42780), homeobox protein 27: ChIP-seq (seedling)
- PAF1 (AT5G42790), proteasome alpha subunit F1: ChIP-seq (seedling)
- IPK1 (AT5G42810), inositol-pentakisphosphate 2-kinase 1: ChIP-seq (seedling)
- AT5G42825, uncharacterized protein: ChIP-seq (seedling)
- AT5G42880, WEAK CHLOROPLAST MOVEMENT UNDER BLUE LIGHT-like protein (DUF827): ChIP-seq (seedling)
- AT5G42940, RING/U-box superfamily protein: ChIP-seq (seedling)
- AT5G42960, outer envelope pore 24B-like protein: ChIP-seq (seedling)
- TAF4 (AT5G43130), TBP-associated factor 4: ChIP-seq (seedling)
- AT5G43140, Peroxisomal membrane 22 kDa (Mpv17/PMP22) family protein: ChIP-seq (seedling)
- ZF3 (AT5G43170), zinc-finger protein 3: ChIP-seq (seedling)
- AT5G43175, basic helix-loop-helix (bHLH) DNA-binding superfamily protein: ChIP-seq (seedling)
- SPL2 (AT5G43270), squamosa promoter binding protein-like 2: ChIP-seq (seedling)
- AT5G43310, COP1-interacting protein-like protein: ChIP-seq (seedling)
- AT5G43403, ncRNA: ChIP-seq (seedling)
- AT5G43440, 2-oxoglutarate (2OG) and Fe(II)-dependent oxygenase superfamily protein: ChIP-seq (seedling)
- UPI (AT5G43580), Serine protease inhibitor, potato inhibitor I-type family protein: ChIP-seq (seedling)
- TRM21 (AT5G43880), methyl-coenzyme M reductase II subunit gamma, putative (DUF3741): ChIP-seq (seedling)
- HOT5 (AT5G43940), GroES-like zinc-binding dehydrogenase family protein: ChIP-seq (seedling)
- AT5G44010, fanconi anemia group F protein (FANCF): ChIP-seq (seedling)
- AT5G44230, Pentatricopeptide repeat (PPR) superfamily protein: ChIP-seq (seedling)
- AT5G44320, Eukaryotic translation initiation factor 3 subunit 7 (eIF-3): ChIP-seq (seedling)
- AT5G44400, FAD-binding Berberine family protein: ChIP-seq (seedling)
- AT5G44569, ncRNA: ChIP-seq (seedling)
- AT5G44570, uncharacterized protein: ChIP-seq (seedling)
- AT5G44590, S-adenosyl-L-methionine-dependent methyltransferases superfamily protein: ChIP-seq (seedling)
- MORF4 (AT5G44780), high molecular weight subunit-like glutenin: ChIP-seq (seedling)
- CHR4 (AT5G44800), chromatin remodeling 4: ChIP-seq (seedling)
- AT5G44990, Glutathione S-transferase family protein: ChIP-seq (seedling)
- DSS1(V) (AT5G45010), DSS1 homolog on chromosome V: ChIP-seq (seedling)
- AT5G45020, Glutathione S-transferase family protein: ChIP-seq (seedling)
- RRS1 (AT5G45260), Disease resistance protein (TIR-NBS-LRR class): ChIP-seq (seedling)
- AT5G45290, RING/U-box superfamily protein: ChIP-seq (seedling)
- MIR168b (AT5G45307), ncRNA: ChIP-seq (seedling)
- DCP5-L (AT5G45330), decapping 5-like protein: ChIP-seq (seedling)
- CYP707A3 (AT5G45340), cytochrome P450, family 707, subfamily A, polypeptide 3: ChIP-seq (seedling)
- AT5G45360, F-box family protein: ChIP-seq (seedling)
- AT5G45410, zinc finger B-box protein: ChIP-seq (seedling)
- AT5G45469, uncharacterized protein: ChIP-seq (seedling)
- AT5G45720, AAA-type ATPase family protein: ChIP-seq (seedling)
- AT5G45730, Cysteine/Histidine-rich C1 domain family protein: ChIP-seq (seedling)
- RABA1c (AT5G45750), RAB GTPase homolog A1C: ChIP-seq (seedling)
- AT5G45760, Transducin/WD40 repeat-like superfamily protein: ChIP-seq (seedling)
- APG7 (AT5G45900), ThiF family protein: ChIP-seq (seedling)
- MCM3 (AT5G46280), Minichromosome maintenance (MCM2/3/5) family protein: ChIP-seq (seedling)
- AT5G46420, 16S rRNA processing protein RimM family: ChIP-seq (seedling)
- RPS6 (AT5G46470), disease resistance protein (TIR-NBS-LRR class) family: ChIP-seq (seedling)
- AT5G46580, pentatricopeptide (PPR) repeat-containing protein: ChIP-seq (seedling)
- AT5G46680, Pentatricopeptide repeat (PPR-like) superfamily protein: ChIP-seq (seedling)
- AT5G46720, AIG2-like (avirulence induced gene) family protein: ChIP-seq (seedling)
- BOU (AT5G46800), Mitochondrial substrate carrier family protein: ChIP-seq (seedling)
- AT5G46810, carboxyl-terminal proteinase-like protein, putative (DUF239): ChIP-seq (seedling)
- NIG1 (AT5G46830), calcium-binding transcription factor NIG1: ChIP-seq (seedling)
- LBA1 (AT5G47010), RNA helicase: ChIP-seq (seedling)
- CKB1 (AT5G47080), casein kinase II beta chain 1: ChIP-seq (seedling)
- AT5G47090, coiled-coil protein: ChIP-seq (seedling)
- LIL3:2 (AT5G47110), Chlorophyll A-B binding family protein: ChIP-seq (seedling)
- AT5G47190, Ribosomal protein L19 family protein: ChIP-seq (seedling)
- AT5G47229, uncharacterized protein: ChIP-seq (seedling)
- ERF5 (AT5G47230), ethylene responsive element binding factor 5: ChIP-seq (seedling)
- AT5G47250, LRR and NB-ARC domains-containing disease resistance protein: ChIP-seq (seedling)
- AT5G47360, Tetratricopeptide repeat (TPR)-like superfamily protein: ChIP-seq (seedling)
- AT5G47455, uncharacterized protein: ChIP-seq (seedling)
- ASG7 (AT5G47580), uncharacterized protein: ChIP-seq (seedling)
- AT5G47590, Heat shock protein HSP20/alpha crystallin family: ChIP-seq (seedling)
- AT5G47600, HSP20-like chaperones superfamily protein: ChIP-seq (seedling)
- AT5G47610, RING/U-box superfamily protein: ChIP-seq (seedling)
- NUDT2 (AT5G47650), nudix hydrolase homolog 2: ChIP-seq (seedling)
- AT5G47660, Homeodomain-like superfamily protein: ChIP-seq (seedling)
- AT5G47690, binding protein: ChIP-seq (seedling)
- PGLP2 (AT5G47760), 2-phosphoglycolate phosphatase 2: ChIP-seq (seedling)
- FRA1 (AT5G47820), P-loop containing nucleoside triphosphate hydrolases superfamily protein: ChIP-seq (seedling)
- CCR4 (AT5G47850), CRINKLY4 related 4: ChIP-seq (seedling)
- AT5G47860, Gut esterase (DUF1350): ChIP-seq (seedling)
- CYP705A5 (AT5G47990), cytochrome P450, family 705, subfamily A, polypeptide 5: ChIP-seq (seedling)
- GFA2 (AT5G48030), gametophytic factor 2: ChIP-seq (seedling)
- AT5G48040, Ubiquitin carboxyl-terminal hydrolase family protein: ChIP-seq (seedling)
- BBX8 (AT5G48250), B-box type zinc finger protein with CCT domain-containing protein: ChIP-seq (seedling)
- ADG1 (AT5G48300), ADP glucose pyrophosphorylase 1: ChIP-seq (seedling)
- ATGLR1.2 (AT5G48400), Glutamate receptor family protein: ChIP-seq (seedling)
- AT5G48412, ncRNA: ChIP-seq (seedling)
- AT5G48420, uncharacterized protein: ChIP-seq (seedling)
- sks3 (AT5G48450), SKU5 similar 3: ChIP-seq (seedling)
- AT5G48460, Actin binding Calponin homology (CH) domain-containing protein: ChIP-seq (seedling)
- AT5G48655, RING/U-box superfamily protein: ChIP-seq (seedling)
- AT5G48657, defense protein-like protein: ChIP-seq (seedling)
- AT5G48760, Ribosomal protein L13 family protein: ChIP-seq (seedling)
- AT5G48780, disease resistance protein (TIR-NBS class): ChIP-seq (seedling)
- LPA66 (AT5G48910), Pentatricopeptide repeat (PPR) superfamily protein: ChIP-seq (seedling)
- TED7 (AT5G48920), tracheary element differentiation-related 7: ChIP-seq (seedling)
- HCT (AT5G48930), hydroxycinnamoyl-CoA shikimate/quinate hydroxycinnamoyl transferase: ChIP-seq (seedling)
- AT5G49170, uncharacterized protein: ChIP-seq (seedling)
- SHV2 (AT5G49270), COBRA-like extracellular glycosyl-phosphatidyl inositol-anchored protein family: ChIP-seq (seedling)
- PFD3 (AT5G49510), prefoldin 3: ChIP-seq (seedling)
- AT5G49560, Putative methyltransferase family protein: ChIP-seq (seedling)
- AT5G49680, SABRE-like protein: ChIP-seq (seedling)
- AT5G49990, Xanthine/uracil permease family protein: ChIP-seq (seedling)
- AT5G50170, C2 calcium/lipid-binding and GRAM domain containing protein: ChIP-seq (seedling)
- CP31B (AT5G50250), chloroplast RNA-binding protein 31B: ChIP-seq (seedling)
- AT5G50330, Protein kinase superfamily protein: ChIP-seq (seedling)
- AT5G50361, uncharacterized protein: ChIP-seq (seedling)
- EXO70F1 (AT5G50380), exocyst subunit exo70 family protein F1: ChIP-seq (seedling)
- HVA22E (AT5G50720), HVA22 homologue E: ChIP-seq (seedling)
- TIM8 (AT5G50810), translocase inner membrane subunit 8: ChIP-seq (seedling)
- MAB1 (AT5G50850), Transketolase family protein: ChIP-seq (seedling)
- AT5G50900, ARM repeat superfamily protein: ChIP-seq (seedling)
- SDHAF2 (AT5G51040), succinate dehydrogenase assembly factor: ChIP-seq (seedling)
- RHD2 (AT5G51060), NADPH/respiratory burst oxidase protein D: ChIP-seq (seedling)
- AT5G51110, Transcriptional coactivator/pterin dehydratase: ChIP-seq (seedling)
- AT5G51170, U6 snRNA phosphodiesterase-like protein: ChIP-seq (seedling)
- OLEO3 (AT5G51210), oleosin3: ChIP-seq (seedling)
- AT5G51280, DEAD-box protein abstrakt: ChIP-seq (seedling)
- ACD5 (AT5G51290), Diacylglycerol kinase family protein: ChIP-seq (seedling)
- AT5G51370, RNI-like superfamily protein: ChIP-seq (seedling)
- EYE (AT5G51430), conserved oligomeric Golgi complex component-related / COG complex component-like protein: ChIP-seq (seedling)
- AT5G51440, HSP20-like chaperones superfamily protein: ChIP-seq (seedling)
- AT5G51740, Peptidase family M48 family protein: ChIP-seq (seedling)
- AT5G51770, Protein kinase superfamily protein: ChIP-seq (seedling)
- AT5G51840, junctophilin-like protein: ChIP-seq (seedling)
- AT5G51910, TCP family transcription factor: ChIP-seq (seedling)
- AT5G51980, Transducin/WD40 repeat-like superfamily protein: ChIP-seq (seedling)
- AT5G52180, transmembrane protein 161AB protein: ChIP-seq (seedling)
- SHOC1 (AT5G52290), shortage in chiasmata 1: ChIP-seq (seedling)
- LTI65 (AT5G52300), CAP160 protein: ChIP-seq (seedling)
- AT5G52545, RNA-binding protein-like RNA recognition motif protein: ChIP-seq (seedling)
- AT5G52547, uncharacterized protein: ChIP-seq (seedling)
- AT5G52550, stress response NST1-like protein: ChIP-seq (seedling)
- AT5G52552: ChIP-seq (seedling)
- USP (AT5G52560), UDP-sugar pyrophosphorylase: ChIP-seq (seedling)
- AT5G52620, F-box associated ubiquitination effector family protein: ChIP-seq (seedling)
- MEF1 (AT5G52630), mitochondrial RNAediting factor 1: ChIP-seq (seedling)
- AT5G52750, Heavy metal transport/detoxification superfamily protein: ChIP-seq (seedling)
- MIR870 (AT5G52797), ncRNA: ChIP-seq (seedling)
- AT5G52800, DNA primase: ChIP-seq (seedling)
- AT5G52930, hypothetical protein (DUF295): ChIP-seq (seedling)
- AT5G53048, ncRNA: ChIP-seq (seedling)
- RCF3 (AT5G53060), RNA-binding KH domain-containing protein: ChIP-seq (seedling)
- AT5G53220, uncharacterized protein: ChIP-seq (seedling)
- PDV1 (AT5G53280), plastid division1: ChIP-seq (seedling)
- AT5G53330, Ubiquitin-associated/translation elongation factor EF1B protein: ChIP-seq (seedling)
- AT5G53451: ChIP-seq (seedling)
- AT5G53570, Ypt/Rab-GAP domain of gyp1p superfamily protein: ChIP-seq (seedling)
- AT5G53588: ChIP-seq (seedling)
- AT5G53590, SAUR-like auxin-responsive protein family: ChIP-seq (seedling)
- AT5G53650, ABC transporter A family protein: ChIP-seq (seedling)
- AT5G53850, haloacid dehalogenase-like hydrolase family protein: ChIP-seq (seedling)
- emb2737 (AT5G53860), embryo defective 2737: ChIP-seq (seedling)
- U3D (AT5G54075), ncRNA: ChIP-seq (seedling)
- MAMI (AT5G54110), membrane-associated mannitol-induced: ChIP-seq (seedling)
- MYB49 (AT5G54230), myb domain protein 49: ChIP-seq (seedling)
- MRE11 (AT5G54260), DNA repair and meiosis protein (Mre11): ChIP-seq (seedling)
- AT5G54300, cotton fiber-like protein (DUF761): ChIP-seq (seedling)
- AT5G54569, ncRNA: ChIP-seq (seedling)
- RAT5 (AT5G54640), Histone superfamily protein: ChIP-seq (seedling)
- SGP1 (AT5G54840), Ras-related small GTP-binding family protein: ChIP-seq (seedling)
- AT5G54860, Major facilitator superfamily protein: ChIP-seq (seedling)
- AT5G54910, DEA(D/H)-box RNA helicase family protein: ChIP-seq (seedling)
- AT5G54920, polyadenylate-binding protein interacting protein: ChIP-seq (seedling)
- AT5G54930, AT hook motif-containing protein: ChIP-seq (seedling)
- FIP2 (AT5G55000), potassium channel tetramerization domain-containing protein / pentapeptide repeat-containing protein: ChIP-seq (seedling)
- SUMO3 (AT5G55170), small ubiquitin-like modifier 3: ChIP-seq (seedling)
- RAN3 (AT5G55190), RAN GTPase 3: ChIP-seq (seedling)
- MAP65-1 (AT5G55230), microtubule-associated proteins 65-1: ChIP-seq (seedling)
- PPX2 (AT5G55260), protein phosphatase X 2: ChIP-seq (seedling)
- TOP1BETA (AT5G55310), DNA topoisomerase 1 beta: ChIP-seq (seedling)
- EDM2 (AT5G55390), ENHANCED DOWNY MILDEW 2: ChIP-seq (seedling)
- AT5G55440, F-box protein, putative (DUF295): ChIP-seq (seedling)
- AT5G55520, kinesin-like protein: ChIP-seq (seedling)
- AT5G55610, isopentenyl-diphosphate delta-isomerase: ChIP-seq (seedling)
- AT5G55660, DEK domain-containing chromatin associated protein: ChIP-seq (seedling)
- AT5G55840, PPR superfamily protein: ChIP-seq (seedling)
- OLI2 (AT5G55920), S-adenosyl-L-methionine-dependent methyltransferases superfamily protein: ChIP-seq (seedling)
- AT5G55960, transmembrane protein C9orf5 protein: ChIP-seq (seedling)
- TEX1 (AT5G56130), Transducin/WD40 repeat-like superfamily protein: ChIP-seq (seedling)
- AT5G56140, RNA-binding KH domain-containing protein: ChIP-seq (seedling)
- AT5G56160, Sec14p-like phosphatidylinositol transfer family protein: ChIP-seq (seedling)
- ARP8 (AT5G56180), actin-related protein 8: ChIP-seq (seedling)
- AT5G56190, Transducin/WD40 repeat-like superfamily protein: ChIP-seq (seedling)
- AT5G56220, P-loop containing nucleoside triphosphate hydrolases superfamily protein: ChIP-seq (seedling)
- PSL4 (AT5G56360), calmodulin-binding protein: ChIP-seq (seedling)
- Cpn60beta3 (AT5G56500), TCP-1/cpn60 chaperonin family protein: ChIP-seq (seedling)
- AT5G56590, O-Glycosyl hydrolases family 17 protein: ChIP-seq (seedling)
- AT5G56690, FBD, F-box and Leucine Rich Repeat domains containing protein: ChIP-seq (seedling)
- AT5G56700, FBD / Leucine Rich Repeat domains containing protein: ChIP-seq (seedling)
- AT5G56745, tRNA-Pro: ChIP-seq (seedling)
- NDL1 (AT5G56750), N-MYC downregulated-like 1: ChIP-seq (seedling)
- AT5G56890, Protein kinase superfamily protein: ChIP-seq (seedling)
- AT5G56900, CwfJ-like family protein / zinc finger (CCCH-type) family protein: ChIP-seq (seedling)
- AT5G56910, Proteinase inhibitor I25, cystatin, conserved region: ChIP-seq (seedling)
- EMB1789 (AT5G56930), CCCH-type zinc finger family protein: ChIP-seq (seedling)
- AT5G56940, Ribosomal protein S16 family protein: ChIP-seq (seedling)
- NAP1;3 (AT5G56950), nucleosome assembly protein 1;3: ChIP-seq (seedling)
- AT5G56990, proteinase inhibitor I25, cystatin, motif protein: ChIP-seq (seedling)
- LUT2 (AT5G57030), Lycopene beta/epsilon cyclase protein: ChIP-seq (seedling)
- AT5G57040, Lactoylglutathione lyase / glyoxalase I family protein: ChIP-seq (seedling)
- AT5G57080, uncharacterized protein: ChIP-seq (seedling)
- ATLIG4 (AT5G57160), DNA ligase IV: ChIP-seq (seedling)
- AT5G57181: ChIP-seq (seedling)
- RID2 (AT5G57280), S-adenosyl-L-methionine-dependent methyltransferases superfamily protein: ChIP-seq (seedling)
- XRCC3 (AT5G57450), homolog of X-ray repair cross complementing 3 (XRCC3): ChIP-seq (seedling)
- TCH4 (AT5G57560), Xyloglucan endotransglucosylase/hydrolase family protein: ChIP-seq (seedling)
- AT5G57570, GCK domain-containing protein: ChIP-seq (seedling)
- BIO1 (AT5G57590), adenosylmethionine-8-amino-7-oxononanoate transaminase: ChIP-seq (seedling)
- CIPK21 (AT5G57630), CBL-interacting protein kinase 21: ChIP-seq (seedling)
- AT5G57760, uncharacterized protein: ChIP-seq (seedling)
- AT5G57815, Cytochrome c oxidase, subunit Vib family protein: ChIP-seq (seedling)
- AT5G57860, Ubiquitin-like superfamily protein: ChIP-seq (seedling)
- MPS1 (AT5G57880), multipolar spindle 1: ChIP-seq (seedling)
- AT5G57887, uncharacterized protein: ChIP-seq (seedling)
- AT5G57890, Glutamine amidotransferase type 1 family protein: ChIP-seq (seedling)
- AT5G57910, ribosomal RNA small subunit methyltransferase G: ChIP-seq (seedling)
- AT5G57950, 26S proteasome regulatory subunit: ChIP-seq (seedling)
- AT5G58005, Cytochrome c oxidase, subunit Vib family protein: ChIP-seq (seedling)
- AT5G58090, O-Glycosyl hydrolases family 17 protein: ChIP-seq (seedling)
- AT5G58100, uncharacterized protein: ChIP-seq (seedling)
- AT5G58160, actin binding protein: ChIP-seq (seedling)
- AT5G58200, Calcineurin-like metallo-phosphoesterase superfamily protein: ChIP-seq (seedling)
- AT5G58280, AP2/B3-like transcriptional factor family protein: ChIP-seq (seedling)
- WNK4 (AT5G58350), with no lysine (K) kinase 4: ChIP-seq (seedling)
- AT5G58410, HEAT/U-box domain-containing protein: ChIP-seq (seedling)
- EXO70B1 (AT5G58430), exocyst subunit exo70 family protein B1: ChIP-seq (seedling)
- TAF15b (AT5G58470), TBP-associated factor 15B: ChIP-seq (seedling)
- AT5G58540, Protein kinase superfamily protein: ChIP-seq (seedling)
- TRM31 (AT5G58630), uncharacterized protein: ChIP-seq (seedling)
- AT5G58640, Selenoprotein, Rdx type: ChIP-seq (seedling)
- ROC7 (AT5G58710), rotamase CYP 7: ChIP-seq (seedling)
- AT5G58720, smr (Small MutS Related) domain-containing protein: ChIP-seq (seedling)
- AT5G58750, NAD(P)-binding Rossmann-fold superfamily protein: ChIP-seq (seedling)
- AT5G58787, RING/U-box superfamily protein: ChIP-seq (seedling)
- ftsh9 (AT5G58870), FTSH protease 9: ChIP-seq (seedling)
- AT5G58950, Protein kinase superfamily protein: ChIP-seq (seedling)
- AT5G59020, hepatocyte growth factor activator, putative (DUF3527): ChIP-seq (seedling)
- AT5G59060, reverse transcriptase family protein: ChIP-seq (seedling)
- AT5G59070, UDP-Glycosyltransferase superfamily protein: ChIP-seq (seedling)
- RABA2D (AT5G59150), RAB GTPase homolog A2D: ChIP-seq (seedling)
- AT5G59400, PGR5-like A protein: ChIP-seq (seedling)
- ZEU1 (AT5G59440), P-loop containing nucleoside triphosphate hydrolases superfamily protein: ChIP-seq (seedling)
- AT5G59490, Haloacid dehalogenase-like hydrolase (HAD) superfamily protein: ChIP-seq (seedling)
- AT5G59500, protein C-terminal S-isoprenylcysteine carboxyl O-methyltransferase: ChIP-seq (seedling)
- AT5G59530, 2-oxoglutarate (2OG) and Fe(II)-dependent oxygenase superfamily protein: ChIP-seq (seedling)
- AT5G59540, 2-oxoglutarate (2OG) and Fe(II)-dependent oxygenase superfamily protein: ChIP-seq (seedling)
- BOA (AT5G59570), Homeodomain-like superfamily protein: ChIP-seq (seedling)
- UGT76E2 (AT5G59590), UDP-glucosyl transferase 76E2: ChIP-seq (seedling)
- AT5G59600, Tetratricopeptide repeat (TPR)-like superfamily protein: ChIP-seq (seedling)
- AT5G59610, Chaperone DnaJ-domain superfamily protein: ChIP-seq (seedling)
- VIP2 (AT5G59710), VIRE2 interacting protein 2: ChIP-seq (seedling)
- HSP18.2 (AT5G59720), heat shock protein 18.2: ChIP-seq (seedling)
- MYB59 (AT5G59780), myb domain protein 59: ChIP-seq (seedling)
- AT5G59840, Ras-related small GTP-binding family protein: ChIP-seq (seedling)
- AT5G59900, Pentatricopeptide repeat (PPR) superfamily protein: ChIP-seq (seedling)
- HTB4 (AT5G59910), Histone superfamily protein: ChIP-seq (seedling)
- AT5G59945, tRNA-Val: ChIP-seq (seedling)
- AT5G59960, K-stimulated pyrophosphate-energized sodium pump protein: ChIP-seq (seedling)
- AT5G59970, Histone superfamily protein: ChIP-seq (seedling)
- GAF1 (AT5G59980), Polymerase/histidinol phosphatase-like protein: ChIP-seq (seedling)
- AT5G60000, uncharacterized protein: ChIP-seq (seedling)
- AT5G60030, uncharacterized protein: ChIP-seq (seedling)
- NRPC1 (AT5G60040), nuclear RNA polymerase C1: ChIP-seq (seedling)
- AT5G60050, BTB/POZ domain-containing protein: ChIP-seq (seedling)
- PRR3 (AT5G60100), pseudo-response regulator 3: ChIP-seq (seedling)
- AT5G60140, AP2/B3-like transcriptional factor family protein: ChIP-seq (seedling)
- AT5G60142, AP2/B3-like transcriptional factor family protein: ChIP-seq (seedling)
- AT5G60150, uncharacterized protein: ChIP-seq (seedling)
- AT5G60250, zinc finger (C3HC4-type RING finger) family protein: ChIP-seq (seedling)
- AT5G60310, Concanavalin A-like lectin protein kinase family protein: ChIP-seq (seedling)
- ALP (AT5G60360), aleurain-like protease: ChIP-seq (seedling)
- AT5G60370, exonuclease V-like protein: ChIP-seq (seedling)
- AT5G60390, GTP binding Elongation factor Tu family protein: ChIP-seq (seedling)
- SIZ1 (AT5G60410), DNA-binding protein with MIZ/SP-RING zinc finger, PHD-finger and SAP domain-containing protein: ChIP-seq (seedling)
- AT5G60430, antiporter/ drug transporter: ChIP-seq (seedling)
- AT5G60610, F-box/RNI-like superfamily protein: ChIP-seq (seedling)
- AT5G60670, Ribosomal protein L11 family protein: ChIP-seq (seedling)
- AT5G60700, glycosyltransferase family protein 2: ChIP-seq (seedling)
- AT5G60760, P-loop containing nucleoside triphosphate hydrolases superfamily protein: ChIP-seq (seedling)
- OBP4 (AT5G60850), OBF binding protein 4: ChIP-seq (seedling)
- AT5G60963, tRNA-Ala: ChIP-seq (seedling)
- EXO70E2 (AT5G61010), exocyst subunit exo70 family protein E2: ChIP-seq (seedling)
- AT5G61200, myosin heavy chain-like protein: ChIP-seq (seedling)
- AT5G61220, LYR family of Fe/S cluster biogenesis protein: ChIP-seq (seedling)
- AT5G61228: ChIP-seq (seedling)
- ANK6 (AT5G61230), Ankyrin repeat family protein: ChIP-seq (seedling)
- GUS1 (AT5G61250), glucuronidase 1: ChIP-seq (seedling)
- PIF7 (AT5G61270), phytochrome-interacting factor7: ChIP-seq (seedling)
- AT5G61370, Pentatricopeptide repeat (PPR) superfamily protein: ChIP-seq (seedling)
- TOC1 (AT5G61380), CCT motif -containing response regulator protein: ChIP-seq (seedling)
- AT5G61490, uncharacterized protein: ChIP-seq (seedling)
- AT5G61540, N-terminal nucleophile aminohydrolases (Ntn hydrolases) superfamily protein: ChIP-seq (seedling)
- AT5G61610, Oleosin family protein: ChIP-seq (seedling)
- APC1 (AT5G61810), Mitochondrial substrate carrier family protein: ChIP-seq (seedling)
- BON1 (AT5G61900), Calcium-dependent phospholipid-binding Copine family protein: ChIP-seq (seedling)
- AT5G61920, FLX-like protein: ChIP-seq (seedling)
- APO3 (AT5G61930), APO RNA-binding protein (DUF794): ChIP-seq (seedling)
- AT5G61940, Ubiquitin carboxyl-terminal hydrolase-related protein: ChIP-seq (seedling)
- IQD23 (AT5G62070), IQ-domain 23: ChIP-seq (seedling)
- AT5G62130, Per1-like family protein: ChIP-seq (seedling)
- AT5G62140, ATP-dependent Clp protease ATP-binding subunit: ChIP-seq (seedling)
- ERL1 (AT5G62230), ERECTA-like 1: ChIP-seq (seedling)
- AT5G62360, Plant invertase/pectin methylesterase inhibitor superfamily protein: ChIP-seq (seedling)
- SRO5 (AT5G62520), uncharacterized protein: ChIP-seq (seedling)
- AT5G62560, RING/U-box superfamily protein with ARM repeat domain-containing protein: ChIP-seq (seedling)
- AT5G62570, Calmodulin binding protein-like protein: ChIP-seq (seedling)
- AT5G62660, F-box and associated interaction domains-containing protein: ChIP-seq (seedling)
- AT5G62710, Leucine-rich repeat protein kinase family protein: ChIP-seq (seedling)
- AT5G62820, Uncharacterized protein family (UPF0497): ChIP-seq (seedling)
- AT5G63000, Mitochondrial import inner membrane translocase subunit Tim17/Tim22/Tim23 family protein: ChIP-seq (seedling)
- AT5G63010, Transducin/WD40 repeat-like superfamily protein: ChIP-seq (seedling)
- AT5G63080, 2-oxoglutarate (2OG) and Fe(II)-dependent oxygenase superfamily protein: ChIP-seq (seedling)
- AT5G63085, Plant thionin family protein: ChIP-seq (seedling)
- NDPK2 (AT5G63310), nucleoside diphosphate kinase 2: ChIP-seq (seedling)
- NPX1 (AT5G63320), nuclear protein X1: ChIP-seq (seedling)
- ADK1 (AT5G63400), dual specificity kinase 1: ChIP-seq (seedling)
- emb2746 (AT5G63420), RNA-metabolising metallo-beta-lactamase family protein: ChIP-seq (seedling)
- AT5G63440, hypothetical protein (DUF167): ChIP-seq (seedling)
- CYP94B1 (AT5G63450), cytochrome P450, family 94, subfamily B, polypeptide 1: ChIP-seq (seedling)
- AT5G63480, mediator of RNA polymerase II transcription subunit: ChIP-seq (seedling)
- AT5G63630, P-loop containing nucleoside triphosphate hydrolases superfamily protein: ChIP-seq (seedling)
- AT5G63680, Pyruvate kinase family protein: ChIP-seq (seedling)
- DGK2 (AT5G63770), diacylglycerol kinase 2: ChIP-seq (seedling)
- AT5G63830, HIT-type Zinc finger family protein: ChIP-seq (seedling)
- RSW3 (AT5G63840), Glycosyl hydrolases family 31 protein: ChIP-seq (seedling)
- FCLY (AT5G63910), farnesylcysteine lyase: ChIP-seq (seedling)
- AT5G63952: ChIP-seq (seedling)
- AT5G63960, DNA polymerase delta subunit 1: ChIP-seq (seedling)
- AT5G64010, U2 small nuclear ribonucleoprotein auxiliary factor-like protein: ChIP-seq (seedling)
- AT5G64090, hyccin: ChIP-seq (seedling)
- AT5G64120, Peroxidase superfamily protein: ChIP-seq (seedling)
- AT5G64160, plant/protein: ChIP-seq (seedling)
- SC35 (AT5G64200), serine/arginine-rich splicing factor-like protein, putative: ChIP-seq (seedling)
- DIT2.1 (AT5G64290), dicarboxylate transport 2.1: ChIP-seq (seedling)
- GCH (AT5G64300), GTP cyclohydrolase II: ChIP-seq (seedling)
- AGP1 (AT5G64310), arabinogalactan protein 1: ChIP-seq (seedling)
- AT5G64320, Pentatricopeptide repeat (PPR) superfamily protein: ChIP-seq (seedling)
- AT5G64400, CHCH domain protein: ChIP-seq (seedling)
- AT5G64450, NYN domain protein: ChIP-seq (seedling)
- AT5G64460, Phosphoglycerate mutase family protein: ChIP-seq (seedling)
- TBL12 (AT5G64470), trichome birefringence-like protein (DUF828): ChIP-seq (seedling)
- TIN1 (AT5G64510), tunicamycin induced protein: ChIP-seq (seedling)
- AT5G64550, loricrin-like protein: ChIP-seq (seedling)
- AT5G64552: ChIP-seq (seedling)
- AT5G64590, NYN domain protein: ChIP-seq (seedling)
- AT5G64600, O-fucosyltransferase family protein: ChIP-seq (seedling)
- FAS2 (AT5G64630), Transducin/WD40 repeat-like superfamily protein: ChIP-seq (seedling)
- AT5G64640, Plant invertase/pectin methylesterase inhibitor superfamily: ChIP-seq (seedling)
- AT5G64680, mediator-associated protein: ChIP-seq (seedling)
- AT5G64710, Putative endonuclease or glycosyl hydrolase: ChIP-seq (seedling)
- PROPEP2 (AT5G64890), elicitor peptide 2 precursor: ChIP-seq (seedling)
- PROPEP1 (AT5G64900), precursor of peptide 1: ChIP-seq (seedling)
- AT5G64910, Serine/Threonine-kinase: ChIP-seq (seedling)
- ACX2 (AT5G65110), acyl-CoA oxidase 2: ChIP-seq (seedling)
- AT5G65120, DNA-directed RNA polymerase subunit beta: ChIP-seq (seedling)
- PLAT3 (AT5G65158), Lipase/lipooxygenase, PLAT/LH2 family protein: ChIP-seq (seedling)
- AT5G65240, Leucine-rich repeat protein kinase family protein: ChIP-seq (seedling)
- AT5G65260, RNA-binding (RRM/RBD/RNP motifs) family protein: ChIP-seq (seedling)
- RABA4a (AT5G65270), RAB GTPase homolog A4A: ChIP-seq (seedling)
- AT5G65305, tRNA-Met: ChIP-seq (seedling)
- HB5 (AT5G65310), homeobox protein 5: ChIP-seq (seedling)
- AT5G65360, Histone superfamily protein: ChIP-seq (seedling)
- AT5G65400, alpha/beta-Hydrolases superfamily protein: ChIP-seq (seedling)
- AT5G65440, uncharacterized protein: ChIP-seq (seedling)
- AT5G65445, tRNA-Ser: ChIP-seq (seedling)
- AT5G65540, transcription initiation factor TFIID subunit: ChIP-seq (seedling)
- AT5G65600, Concanavalin A-like lectin protein kinase family protein: ChIP-seq (seedling)
- AT5G65615, tRNA-Asn: ChIP-seq (seedling)
- IAA9 (AT5G65670), indole-3-acetic acid inducible 9: ChIP-seq (seedling)
- AT5G65740, zinc ion binding protein: ChIP-seq (seedling)
- AT5G65750, 2-oxoglutarate dehydrogenase, E1 component: ChIP-seq (seedling)
- MYB68 (AT5G65790), myb domain protein 68: ChIP-seq (seedling)
- CGR3 (AT5G65810), uncharacterized protein: ChIP-seq (seedling)
- AT5G65820, Pentatricopeptide repeat (PPR) superfamily protein: ChIP-seq (seedling)
- AT5G65880, uncharacterized protein: ChIP-seq (seedling)
- AT5G65910, BSD domain-containing protein: ChIP-seq (seedling)
- CHY1 (AT5G65940), beta-hydroxyisobutyryl-CoA hydrolase 1: ChIP-seq (seedling)
- AT5G65960, GTP binding protein: ChIP-seq (seedling)
- STR16 (AT5G66040), sulfurtransferase protein 16: ChIP-seq (seedling)
- AT5G66052, uncharacterized protein: ChIP-seq (seedling)
- AT5G66053, uncharacterized protein: ChIP-seq (seedling)
- AT5G66060, 2-oxoglutarate (2OG) and Fe(II)-dependent oxygenase superfamily protein: ChIP-seq (seedling)
- AT5G66070, RING/U-box superfamily protein: ChIP-seq (seedling)
- AT5G66080, Protein phosphatase 2C family protein: ChIP-seq (seedling)
- LARP1b (AT5G66100), winged-helix DNA-binding transcription factor family protein: ChIP-seq (seedling)
- AT5G66120, 3-dehydroquinate synthase: ChIP-seq (seedling)
- ATRAD17 (AT5G66130), RADIATION SENSITIVE 17: ChIP-seq (seedling)
- STR18 (AT5G66170), sulfurtransferase 18: ChIP-seq (seedling)
- AT5G66180, S-adenosyl-L-methionine-dependent methyltransferases superfamily protein: ChIP-seq (seedling)
- FNR1 (AT5G66190), ferredoxin-NADP[+]-oxidoreductase 1: ChIP-seq (seedling)
- CPK28 (AT5G66210), calcium-dependent protein kinase 28: ChIP-seq (seedling)
- AT5G66290, uncharacterized protein: ChIP-seq (seedling)
- PLP3b (AT5G66410), thioredoxin domain PLP3B-like protein: ChIP-seq (seedling)
- AT5G66420, TIM-barrel signal transduction protein: ChIP-seq (seedling)
- AT5G66480, bacteriophage N4 adsorption B protein: ChIP-seq (seedling)
- AT5G66520, Tetratricopeptide repeat (TPR)-like superfamily protein: ChIP-seq (seedling)
- AT5G66540, U3 small nucleolar ribonucleoprotein: ChIP-seq (seedling)
- DAR6 (AT5G66620), DA1-related protein 6: ChIP-seq (seedling)
- DAR5 (AT5G66630), DA1-related protein 5: ChIP-seq (seedling)
- AT5G66658, uncharacterized protein: ChIP-seq (seedling)
- DGL1 (AT5G66680), dolichyl-diphosphooligosaccharide-protein glycosyltransferase 48kDa subunit family protein: ChIP-seq (seedling)
- AT5G66755, tRNA-Glu: ChIP-seq (seedling)
- SDH1-1 (AT5G66760), succinate dehydrogenase 1-1: ChIP-seq (seedling)
- AT5G66830, F-box protein (DUF295): ChIP-seq (seedling)
- AT5G66860, Ribosomal protein L25/Gln-tRNA synthetase, anti-codon-binding domain-containing protein: ChIP-seq (seedling)
- AT5G66900, Disease resistance protein (CC-NBS-LRR class) family: ChIP-seq (seedling)
- AT5G66985, uncharacterized protein: ChIP-seq (seedling)
- RKD3 (AT5G66990), RWP-RK domain-containing protein: ChIP-seq (seedling)
- RALFL34 (AT5G67070), ralf-like 34: ChIP-seq (seedling)
- ALC (AT5G67110), basic helix-loop-helix (bHLH) DNA-binding superfamily protein: ChIP-seq (seedling)
- AT5G67150, HXXXD-type acyl-transferase family protein: ChIP-seq (seedling)
- EPS1 (AT5G67160), HXXXD-type acyl-transferase family protein: ChIP-seq (seedling)
- AT5G67170, SEC-C motif-containing protein / OTU-like cysteine protease family protein: ChIP-seq (seedling)
- SKIP2 (AT5G67250), SKP1/ASK1-interacting protein 2: ChIP-seq (seedling)
- CYCD3;2 (AT5G67260), CYCLIN D3;2: ChIP-seq (seedling)
- EB1C (AT5G67270), end binding protein 1C: ChIP-seq (seedling)
- MYBR1 (AT5G67300), myb domain protein r1: ChIP-seq (seedling)
- NRAMP4 (AT5G67330), natural resistance associated macrophage protein 4: ChIP-seq (seedling)
- AT5G67340, ARM repeat superfamily protein: ChIP-seq (seedling)
- AT5G67385, Phototropic-responsive NPH3 family protein: ChIP-seq (seedling)
- ZF1 (AT5G67450), zinc-finger protein 1: ChIP-seq (seedling)
- BT4 (AT5G67480), BTB and TAZ domain protein 4: ChIP-seq (seedling)
- PUB49 (AT5G67530), plant U-box 49: ChIP-seq (seedling)
- ARLA1D (AT5G67560), ADP-ribosylation factor-like A1D: ChIP-seq (seedling)
- ATCG00010: ChIP-seq (seedling)
- psbK (ATCG00070), photosystem II protein K: ChIP-seq (seedling)
- rpoC1 (ATCG00180), RNA polymerase beta' subunit: ChIP-seq (seedling)
- ATCG00320: ChIP-seq (seedling)
- rps14 (ATCG00330), pseudo: ChIP-seq (seedling)
- ATCG00410: ChIP-seq (seedling)
- ATCG00610: ChIP-seq (seedling)
- psaJ (ATCG00630), photosystem I subunit IX: ChIP-seq (seedling)
- rpl33 (ATCG00640), ribosomal protein L33: ChIP-seq (seedling)

Regulon: PIF4 regulon
Regulator gene: AT2G43010, phytochrome interacting factor 4
